A biosynthetic gene cluster
Organism: Brevibacterium linens (NCBI taxon 1703)
Biosynthetic class: terpene
Locus: AF139916.1
Annotation: completeness unknown, quality questionable.

Genes, in cluster order
- AAF65580.1: hypothetical protein
- crtB (AAF65581.1): phytoene synthase. predicted role: biosynthetic; domains phytoene_synt
- crtI (AAF65582.1): phytoene desaturase. predicted role: biosynthetic, additional
- AAF65583.1: hypothetical protein. predicted role: biosynthetic, additional; domains RmlD_sub_bind
- cpd1 (AAF65584.1): hypothetical DNA photolyase
- crtK (AAF65585.1): hypothetical protein
- crtU (AAF65586.1): betacarotene desaturase. predicted role: biosynthetic, additional
- crtYd (AAF65587.1): lycopene cyclase
- crtYc (AAF65588.1): lycopene cyclase
- AAF65589.1: hypothetical protein. predicted role: biosynthetic, additional; domains p450
- crtE (AAF65590.1): GGPP synthase. predicted role: biosynthetic, additional
- idi (AAF65591.1): isopentenyl diphosphate isomerase
- AAF65592.1: hypothetical protein
- AAF65593.1: hypothetical protein. predicted role: regulatory

References: PMID 10821176

This cluster makes carotenoid (MIBiG BGC0000636).

Compounds
- carotenoid: C46H90O6, 738.6737 Da; SMILES C[C@H](CCCCC(C)CCC[C@@H](C)CCCC(C)CCC=C(C)C)CCC[C@H](C)CCC[C@H](C)CCCC(C)(C)O[C@@H]1[C@@H]([C@H]([C@@H]([C@H](O1)CO)O)O)O; database ids pubchem:446841